D-ribose degradation in Escherichia coli O127:H6 (strain E2348/69 / EPEC)

Class: Carbohydrate metabolism

Sub-pathway: D-ribose 5-phosphate from beta-D-ribopyranose
Step 1 of 2: D-ribose pyranase, gene rbsD (E2348C_4058), UniProt B7UML3, EC 5.4.99.62
  beta-D-ribopyranose = beta-D-ribofuranose [RHEA:25432]
  Location: Cytoplasm
  Evidence for the pathway: by sequence model
